RHEA:29383: dIMP + H2O = 2'-deoxyinosine + phosphate

Participants:
- dIMP [2'-deoxyinosine 5'-phosphate(2−)]: CHEBI:61194; formula C10H11N4O7P, charge -2; SMILES O=c1[nH]cnc2c1ncn2[C@H]1C[C@H](O)[C@@H](COP(=O)([O-])[O-])O1
- H2O [water]: CHEBI:15377; formula H2O, charge 0; SMILES O
- 2'-deoxyinosine: CHEBI:28997; formula C10H12N4O4, charge 0; SMILES O=c1[nH]cnc2c1ncn2[C@H]1C[C@H](O)[C@@H](CO)O1
- phosphate [hydrogenphosphate]: CHEBI:43474; formula HO4P, charge -2; SMILES O=P([O-])([O-])O
Reaction SMILES (left to right): O=C1NC=NC2=C1N=CN2[C@H]1C[C@H](O)[C@@H](COP(=O)([O-])[O-])O1.[H]O[H]>>O=C1NC=NC2=C1N=CN2[C@H]1C[C@H](O)[C@@H](CO)O1.O=P([O-])([O-])O
Status: approved, chemically balanced.
Gene Ontology function: GO:0002953 5'-deoxynucleotidase activity
Specific form of: a 2'-deoxyribonucleoside 5'-phosphate + H2O = a 2'-deoxyribonucleoside + phosphate (RHEA:36167)

Enzymes curated in Swiss-Prot (9 proteins, 9 organisms):
- Escherichia coli (strain K12): yfbR, 5'-deoxynucleotidase YfbR (P76491; experimental; PMID:15489502, PMID:18353368)
- Rattus norvegicus (Rat): Nt5c2, Cytosolic purine 5'-nucleotidase (D3ZMY7; physiological direction left-to-right; experimental; PMID:6260203)
- Bos taurus (Bovine): NT5C2, Cytosolic purine 5'-nucleotidase (O46411; physiological direction left-to-right; by similarity)
- Gallus gallus (Chicken): NT5C2, Cytosolic purine 5'-nucleotidase (Q5ZIZ4; physiological direction left-to-right; by similarity)
- Homo sapiens (Human): NT5C2, Cytosolic purine 5'-nucleotidase (P49902; physiological direction left-to-right; by similarity)
- Mus musculus (Mouse): Nt5c2, Cytosolic purine 5'-nucleotidase (Q3V1L4; physiological direction left-to-right; by similarity)
- Pongo abelii (Sumatran orangutan) (Pongo pygmaeus abelii): NT5C2, Cytosolic purine 5'-nucleotidase (Q5RA22; physiological direction left-to-right; by similarity)
- Xenopus laevis (African clawed frog): nt5c2, Cytosolic purine 5'-nucleotidase (Q6DKB0; physiological direction left-to-right; by similarity)
- Xenopus tropicalis (Western clawed frog) (Silurana tropicalis): nt5c2, Cytosolic purine 5'-nucleotidase (Q5EBF1; physiological direction left-to-right; by similarity)

Literature: PMID:15489502
